Enzyme: DYRK1A (dual specificity tyrosine phosphorylation regulated kinase 1A)
Organism: Homo sapiens
Source: iPTMnet

Substrates (phosphorylation sites) (23):
- AMPH (amphiphysin): S293 (neXtProt); S295 (neXtProt); T310 (neXtProt); S262 (SIGNOR); S272 (SIGNOR); S276 (SIGNOR); S285 (SIGNOR); S293 (SIGNOR); S295 (SIGNOR); T310 (SIGNOR); PMID 16733250, 15262992
- CASP9 (caspase 9): T125 (neXtProt); PMID 19016842, 19081073, 19586613
- CCND1 (cyclin D1): T286 (SIGNOR); PMID 24119401
- CCNL2 (cyclin L2): S338 (HPRD); S369 (HPRD); PMID 14623875, 20068231, 18452278, 18669648, 19413330, 19651622, 19664994, 19664995
- CRY2 (cryptochrome circadian regulator 2): S558 (neXtProt); PMID 20123978
- DNM1 (dynamin 1): S795 (SIGNOR); S857 (SIGNOR); PMID 15287745
- DYRK1A (dual specificity tyrosine phosphorylation regulated kinase 1A): S519 (HPRD); S520 (HPRD); S529 (neXtProt); Y104 (neXtProt); Y111 (neXtProt); Y321 (neXtProt); S529 (SIGNOR); Y319 (SIGNOR); Y321 (SIGNOR); S310 (UniProt); T402 (UniProt); Y111 (UniProt); Y140 (UniProt); Y159 (UniProt); Y177 (UniProt); Y319 (UniProt); Y321 (UniProt); Y449 (UniProt); PMID 17229891, 18691976, 23809146, 10910078, 11672423, 23665168
- FOXO1 (forkhead box O1): S329 (HPRD); S329 (SIGNOR); S329 (UniProt); PMID 11311120
- FOXO3 (forkhead box O3): S330 (SIGNOR); PMID 19188143
- LIN52 (lin-52 DREAM MuvB core complex component): S28 (neXtProt); S28 (SIGNOR); PMID 21498570
- MAP1B (microtubule associated protein 1B): S1400 (neXtProt); PMID 19549690
- MAPT (microtubule associated protein tau): S369 (neXtProt); S519 (neXtProt); S721 (neXtProt); T529 (neXtProt); S519 (SIGNOR); S721 (SIGNOR); T529 (SIGNOR); PMID 11311121, 17906291, 21573099, 21215781
- PSEN1 (presenilin 1): T354 (neXtProt); PMID 20456003
- RCAN1 (regulator of calcineurin 1): S167 (neXtProt); T247 (neXtProt); S167 (SIGNOR); PMID 21965663, 12809556, 16126726
- SF3B1 (splicing factor 3b subunit 1): T434 (HPRD); T434 (neXtProt); T434 (SIGNOR); T434 (UniProt); PMID 16512921, 20068231, 21553260, 23809146, 19690332
- SIRT1 (sirtuin 1): T530 (neXtProt); T530 (UniProt); PMID 20167603, 19107194
- SNCA (synuclein alpha): S87 (neXtProt); S87 (SIGNOR); PMID 16959772
- SPRY2 (sprouty RTK signaling antagonist 2): T75 (neXtProt); T75 (SIGNOR); PMID 18678649
- SRSF1 (serine and arginine rich splicing factor 1): S227 (neXtProt); S234 (neXtProt); S238 (neXtProt); S238 (SIGNOR); PMID 18658135
- SRSF6 (serine and arginine rich splicing factor 6): S303 (UniProt); PMID 18669648
- STXBP1 (syntaxin binding protein 1): T479 (neXtProt); PMID 22765017
- TP53 (tumor protein p53): S15 (neXtProt); S15 (SIGNOR); PMID 20696760
- WASL (WASP like actin nucleation promoting factor): T199 (neXtProt); T205 (neXtProt); T262 (neXtProt); PMID 22250195
